Curated chemical-gene interactions, Comparative Toxicogenomics Database
Organism: Homo sapiens

The compound results in increased expression of mRNA:
- PGR, TFF1 (PMID 17904202)
- CYP3A4 (PMID 17293382)

The compound results in decreased expression of protein:
- ESR1 (PMID 17904202)

Interactions in context:
- the compound binds to and results in increased activity of ESR1 protein (PMID 17904202)
- the compound binds to and results in increased activity of NR1I2 protein (PMID 21115097)

Compound: isoprothiolane (MeSH C023889)
